GPCRs, class B secretin-like
Organism: Rattus norvegicus. WikiPathways WP378.
This pathway was inferred from Homo sapiens pathway WP334(r21381)] with a 91% conversion rate.
Classified as: G protein mediated signaling pathway

This pathway was created using the GPCRDB (Horn et al., 1998), (originally at the CMBI). The groupings are based on the GPCR phylogenetic tree available from the GPCRDB and the training sets used by Karchin et al. (Bioinformatics, 2002, pg. 147-159). The labels indicate children and grandchildren of the various classes of GPCRs as described by these references.


Also drawn, without a connecting line: (Eltd1 (Adgrl4), Lphn3 (Adgrl3), Lphn1 (Adgrl1), Lphn2 (Adgrl2)); (Calcr, Calcrl); (VIPR1, Vipr2); (Pth2r, Pthr1 (Pth1r)); (Cd97 (Adgre5), Emr1 (Adgre1), EMR2); (Gcgr, Glp1r, Glp2r); (Crhr1, Crhr2); Gpr64 (Adgrg2); Gipr; Ghrhr; Adcyap1r1; Sctr

Gene products (22): Adgrl4, Pth2r, Pth1r, Adgre5, Gcgr, Adgrg2, Gipr, Adgre1, Calcr, Ghrhr, Adgrl3, Crhr1, Sctr, Crhr2, Vipr1, Adgrl1, Adgrl2, Glp1r, Glp2r, Adcyap1r1, Vipr2, Calcrl

Diagram labels: Calcitonin; Latrophilin; Corticotropin releasing factor; Class B orphan/other; Gastric inhibitory peptide; Glucagon; Growth hormone-releasing hormone; Parathyroid hormone; PACAP; Secretin; Vasoactive intestinal polypeptide; Diuretic hormone EMR1